Automatic matches of the figure's words to Homo sapiens gene names (unchecked): TFEB, FOXO3, MST1

Caption: Signaling pathways that can cross talk with TNT formation. The Akt-dependent TNT formation pathway cross talks with signaling complexes from the lysosome and the mitochondria. Increased oxidative stress, through increased ROS formation from aggregates within the cytosol or from lysosomal aggregation of protein, can cause mitochondrial dysfunction and lysosomal dysfunction, which act in a feedback loop to create increased ROS. Increased localized ROS is believed to be responsible for TNT formation () through the Akt pathway. Lysosomal stress can also alter TFEB signaling, which is directly responsible for increasing lysosomal exocytosis (). Direct interaction between α-synuclein and TFEB has been demonstrated (), and thus, cytosolic aggregates may influence TFEB signaling in a way that affects its intercellular transfer.
Paper: The spread of prion-like proteins by lysosomes and tunneling nanotubes: Implications for neurodegenerative diseases. Guiliana Soraya Victoria, et al. J Cell Biol. 2017 Sep 4;216(9):2633-2644. PMC5584166, F4
Pathway figure: Signaling pathways that can cross talk with TNT formation
